TEAD1: pathway-derived functional interactions
Reactome functional interaction network. Organism: Homo sapiens.

TEAD1 is acted on by [expression control] E2F1, EP300, JUND, TFAP2A, TFAP2C.
TEAD1 is functionally linked, without direction, to [same complex, same reaction, shared input] RUNX3, WWTR1, YAP1.
TEAD1 is functionally linked, without direction, to [same complex, shared input] EGR2, SOX10.
TEAD1 is functionally linked, without direction, to [same reaction, shared input] TEAD2, TEAD3, TEAD4.